Spatial distribution and compartmentalization of sphingolipid metabolism
Sphingolipids in Metabolic Disease: The Good, the Bad, and the Unknown. Christopher D. Green, et al. Cell Metab. ;33(7):1293-1306. PMC8269961, F1

De novo sphingolipid synthesis begins at the ER as described in the text, leading to the formation of ceramide (Cer). Cer is transported to the Golgi either by the ceramide transfer protein CERT at ER-trans-Golgi contact sites for the formation of sphingomyelin (SM), or by vesicular transport to the cis-Golgi. There, Cer is glucosylated to GluCer, which is then trafficked further in the Golgi via FAPP2 to form LacCer, and sequentially glycosylated to form complex glycosphingolipids (GSLs). Cer may also be translocated to mitochondria at membrane contact sites with the ER. At the plasma membrane, in a signal-mediated process, sphingomyelinase (SMase), ceramidase (CDase), and sphingosine kinases (SphK) produce the bioactive metabolites Cer, sphingosine (Sph) and sphingosine-1-phosphate (S1P), respectively. S1P is then transported outside of cells and acts in a paracrine or autocrine fashion via S1P receptors (S1PRs) to initiate myriad signaling pathways. Plasma membrane sphingolipids are internalized by the endocytic pathway to the lysosome for degradation to Sph, which can be trafficked by unknown mechanisms to the ER. In the ER, Sph can either be recycled back to Cer for reutilization or degraded after phosphorylation by SphKs and cleavage by S1P lyase (SGPL1). S1P produced by SphK2 in mitochondria interacts with the electron transport chain, and in the nucleus, it regulates histone acetylation.Color code: Red box, enzymes; orange box, lipid binding and transport proteins; blue arrows, vesicular transport steps; red arrows, protein-mediated lipid transport step; dashed arrows, unknown transport step(s).

Possible Mus musculus genes, matched automatically to the figure's text: Sphk2, Sphk1, Sgpl1, Spt, ac
